L-Cysteine-S-conjugate
KEGG compound C02882
Also called: S-Aryl-L-cysteine

Properties
  Formula: C3H6NO2SR

Reactions
  L-Cysteine-S-conjugate + H2O <=> Aryl thiol + Ammonia + Pyruvate (R03528, EC 4.4.1.13)
  L-Cysteine-S-conjugate + H2O <=> Thiol + Ammonia + Pyruvate (R12188, EC 4.4.1.13)
  R-S-Cysteinylglycine + H2O <=> L-Cysteine-S-conjugate + Glycine (R12514, EC 3.4.13.23)

Comment
  Generic compound in reaction hierarchy
  R = aromatic group

Cross-references
  PubChem: 5813
